Data on one enzyme class from the literature (BRENDA)
Reaction: UDP-alpha-D-galactose + beta-D-galactosyl-(1->4)-beta-D-glucosyl-R = UDP + beta-D-galactosyl-(1->3)-beta-D-galactosyl-(1->4)-beta-D-glucosyl-R
Natural substrates and products in Homo sapiens: UDP-galactose + D-galactosyl-1,4-beta-D-glucosyl-glycolipid -> UDP + D-galactosyl-1,3-beta-D-galactosyl-1,4-beta-D-glucosyl-glycolipid (involved in elongation of oligosaccharide chains in glycolipids) [Bailly 1988, Sherwood 1992]; UDP-galactose + D-galactosyl-1,4-beta-D-glucosyl-glycolipid -> UDP + D-galactosyl-1,3-beta-D-galactosyl-1,4-beta-D-glucosyl-glycolipid (associated with biosynthesis of type 1 lactoseries core chain carbohydrate structure) [Holmes 1989a, Holmes 1989b, Sherwood 1992]; participates in the synthesis of glycosphingolipids [Quintero 2008]
Substrates and products in Homo sapiens: UDP-galactose + D-galactosyl-1,4-beta-D-glucose -> UDP + D-galactosyl-1,3-beta-D-galactosyl-1,4-beta-D-glucose (i.e. lactose) [Bailly 1986, Bailly 1988]; UDP-galactose + D-galactosyl-1,4-beta-D-glucosyl-R -> UDP + D-galactosyl-1,3-beta-D-galactosyl-1,4-beta-D-glucosyl-R [Bailly 1986, Holmes 1989a, Sherwood 1992]; UDP-galactose + lactosylceramide -> ? [Bailly 1986]; UDP-galactose + asialo-fetuin -> UDP + beta-D-galactosyl-1,3-asialo-fetuin [Bailly 1988]; UDP-galactose + asialo-glycophorin A -> UDP + beta-D-galactosyl-1,3-asialo-glycophorin A [Bailly 1988]; UDP-galactose + asialo-orosomucoid -> UDP + beta-D-galactosyl-1,3-asialo-orosomucoid [Bailly 1988]; UDP-galactose + beta-D-galactosyl-1,3-N-acetyl-D-galactosamine -> UDP + beta-D-galactosyl-1,3-beta-D-galactosyl-1,3-N-acetyl-D-galactosamine [Bailly 1988]; UDP-galactose + beta-D-galactosyl-O-4-nitrophenyl -> UDP + beta-D-galactosyl-1,3-beta-D-galactose-O-4-nitrophenyl [Bailly 1988]; UDP-galactose + D-galactosyl-1,4-beta-D-glucosyl-R -> UDP + D-galactosyl-1,3-beta-D-galactosyl-1,4-beta-D-glucosyl-R (substrate specificity) [Bailly 1988, Holmes 1989b]; UDP-galactose + D-galactosyl-1,4-beta-D-glucosyl-R -> UDP + D-galactosyl-1,3-beta-D-galactosyl-1,4-beta-D-glucosyl-R (hydrophobic substrates preferred) [Bailly 1988]; UDP-galactose + D-galactosyl-1,4-beta-D-glucosyl-R -> UDP + D-galactosyl-1,3-beta-D-galactosyl-1,4-beta-D-glucosyl-R (poor substrates are alpha-galactosides) [Bailly 1988]; UDP-galactose + D-galactosyl-1,4-beta-D-glucosyl-R -> UDP + D-galactosyl-1,3-beta-D-galactosyl-1,4-beta-D-glucosyl-R (R may be an oligosaccharide or a glycolipid) [Bailly 1988]; UDP-galactose + D-galactosyl-1,4-beta-D-glucosyl-R -> UDP + D-galactosyl-1,3-beta-D-galactosyl-1,4-beta-D-glucosyl-R (p-nitrophenyl-beta-glycosides of galactose or lactose are by far the best substrates among oligosaccharides) [Bailly 1988]; UDP-galactose + ganglioside GM2 -> UDP + beta-D-galactosyl-1,3-ganglioside GM2 [Bailly 1988]; UDP-galactose + lactosylceramide -> ? (best glycolipid substrate) [Bailly 1988]; UDP-galactose + methyl-beta-galactoside -> UDP + beta-D-galactosyl-1,3-methyl-beta-galactoside [Bailly 1988]; UDP-galactose + lactotriaosylceramide -> UDP + lactotetraosylceramide [Holmes 1989a, Sherwood 1992]; UDP-galactose + lactotriaosylceramide -> UDP + lactotetraosylceramide (best substrate) [Holmes 1989b]
Metals and ions in Homo sapiens: Mn2+ [Bailly 1986]; Cd2+ [Bailly 1988]; Ca2+ (activation, can replace Mn2+ with 26% efficiency) [Holmes 1989b]; Co2+ (activation, can replace Mn2+ with 51% efficiency) [Holmes 1989b]; Cu2+ (activation, can replace Mn2+ with 15% efficiency) [Holmes 1989b]; Mg2+ (activation, can replace Mn2+ with 13% efficiency) [Holmes 1989b]; Mn2+ (requirement, 25 mM) [Holmes 1989b]; no activation by Zn2+ or Cd2+ [Holmes 1989b]; Ni2+ (activation, can replace Mn2+ with 16% efficiency) [Holmes 1989b]
Activators (+) in Homo sapiens: glycerol (requirement, above 20% w/v) [Bailly 1988]; Bovine liver non-specific transfer proteins (activation) [Holmes 1989b]; CHAPSO (5 to 7fold less effective compared to Triton CF-54) [Holmes 1989b]; deoxycholate (5 to 7fold less effective compared to Triton CF-54) [Holmes 1989b]; little or no activation by phosphatidylcholine, phosphatidylglycerol, phosphatidylserine, phosphatidylinositol or cardiolipin, Brij-58, Empigen BB or detergent G-3634-A [Holmes 1989b]; phosphatidylethanolamine (activation, less efficient than Triton CF-54) [Holmes 1989b]; taurodeoxycholate (5 to 7fold less effective compared to Triton CF-54) [Holmes 1989b]; Triton CF-54 (activation, optimal at 0.1%) [Holmes 1989b]; Triton X-100 (activation, can replace Triton CF-54 with 75% less efficiency) [Holmes 1989b]; Triton CF-54 [Sherwood 1992]
Inhibitors (-) in Homo sapiens: EDTA [Bailly 1986]; inhibition by salt-concentrations above 0.1 M; no inhibition by N-acetylgalactosamine [Bailly 1988]
KM in Homo sapiens: 0.17 mM for UDP-galactose [Bailly 1988]; 2.5 mM for lactosylceramide [Bailly 1988]; 242 mM for lactose [Bailly 1988]; 0.013 mM for lactotriaosylceramide [Holmes 1989b]; 0.048 mM for UDP-galactose [Holmes 1989b]
Specific activity in Homo sapiens: 0.00077 µmol/min/mg [Holmes 1989b]; 0.00013 µmol/min/mg (recombinant in HCT-15 cells) [Sherwood 1992]
Localisation in Homo sapiens: membrane [Bailly 1986, Bailly 1988, Holmes 1989b]; microsome [Bailly 1986, Bailly 1988]; endoplasmic reticulum [Holmes 1989b]; Golgi apparatus [Holmes 1989b]; Golgi membrane [Quintero 2008]
Source tissue in Homo sapiens: kidney [Bailly 1986, Bailly 1988]; Colo-205 cell (colonic adenocarcino cell line) [Holmes 1989a, Holmes 1989b, Sherwood 1992]; colonic adenocarcinoma cell [Holmes 1989a, Holmes 1989b]; cell suspension culture [Holmes 1989b]; SW-403 cell (colonic adenocarcino cell line) [Holmes 1989b]; no activity in normal HCT-15 cells, human colonic adenocarcinoma cell line [Sherwood 1992]; brain (cDNA for cloning taken from brain tissue) [Quintero 2008]
pH optimum in Homo sapiens: 6.8 (assay at) [Bailly 1986]; 6 [Bailly 1988]; 7 (Hepes buffer) [Holmes 1989b, Sherwood 1992]; 7 (assay at) [Sherwood 1992]
pH range in Homo sapiens: 5.3-7.5 (about 80% of maximal activity at pH 5.3 and about 55% of maximal activity at pH 7.5) [Bailly 1988]; 5.8-8.2 (about half-maximal activity at pH 5.8 and pH 8.2, cacodylate or Tris-HCl buffer) [Holmes 1989b]
Temperature optimum in Homo sapiens: 37 °C (assay at) [Bailly 1986, Bailly 1988, Holmes 1989a, Holmes 1989b, Sherwood 1992]
Stability in Homo sapiens: glycerol, 20% w/v and above, stabilizes [Bailly 1988]
Storage in Homo sapiens: 4°C, in 20% glycerol, several weeks [Bailly 1986]
Cloning in Homo sapiens: functional expression in HCT-15 cells [Sherwood 1992]; expressed in CHO-K1 cells as haemagglutinin and yellow fluorescent protein fusion protein [Quintero 2008]
Purification in Homo sapiens: partial [Bailly 1986, Holmes 1989b]; from Colo 205 cell line [Holmes 1989b]
Substrates and products in Notamacropus eugenii: glucose is a very poor acceptor substrate [Messer 1991]; UDP-galactose + beta-D-galactose -> UDP + beta-D-galactosyl-1,3-beta-D-galactose [Messer 1991]; UDP-galactose + beta-D-galactosyl-1,6-N-acetylglucosylamine -> UDP + beta-D-galactosyl-1,3-beta-D-galactosyl-1,6-N-acetylglucosylamine [Messer 1991]; UDP-galactose + D-galactosyl-1,3-beta-D-galactosyl-1,4-beta-D-glucose -> UDP + D-galactosyl-1,3-beta-D-galactosyl-1,3-beta-D-galactosyl-1,4-beta-D-glucose [Messer 1991]; UDP-galactose + D-galactosyl-1,4-beta-D-glucose -> UDP + D-galactosyl-1,3-beta-D-galactosyl-1,4-beta-D-glucose (best substrate) [Messer 1991]; UDP-galactose + D-galactosyl-1,4-beta-D-glucose -> UDP + D-galactosyl-1,3-beta-D-galactosyl-1,4-beta-D-glucose (i.e. lactose) [Messer 1991]; UDP-galactose + D-galactosyl-1,4-beta-D-glucosyl-R -> UDP + D-galactosyl-1,3-beta-D-galactosyl-1,4-beta-D-glucosyl-R [Messer 1991]; UDP-galactose + lacto-N-tetraose -> UDP + beta-D-galactosyl-1,3-lacto-N-tetraose [Messer 1991]; UDP-galactose + lactulose -> UDP + beta-D-galactosyl-1,3-lactulose [Messer 1991]; UDP-galactose + melibiose -> UDP + beta-D-galactosyl-1,3-melibiose [Messer 1991]; UDP-galactose + methyl-alpha-galactoside -> UDP + beta-D-galactosyl-1,3-methyl-alpha-galactoside [Messer 1991]; UDP-galactose + methyl-beta-galactoside -> UDP + beta-D-galactosyl-1,3-methyl-beta-galactoside [Messer 1991]; UDP-galactose + N-acetylgalactosamine -> UDP + beta-D-galactosyl-1,3-N-acetylgalactosamine [Messer 1991]; UDP-galactose + N-acetyllactosamine -> UDP + beta-D-galactosyl-1,3-N-acetyllactosamine [Messer 1991]; UDP-galactose + p-nitrophenyl-alpha-N-acetylgalactosylamine -> UDP + beta-D-galactosyl-1,3-N-acetyl-alpha-galactosylaminyl-4-nitrophenyl [Messer 1991]; UDP-galactose + stachyose -> UDP + beta-D-galactosyl-1,3-stachyose [Messer 1991]
Metals and ions in Notamacropus eugenii: Mn2+ (absolute requirement) [Messer 1991]
Inhibitors (-) in Notamacropus eugenii: EDTA (97% inhibition at 30 mM) [Messer 1991]; bovine or gammar alpha-lactalbumin [Messer 1991]
KM in Notamacropus eugenii: 46 mM for lactose [Messer 1991]
Specific activity in Notamacropus eugenii: 0.02-0.032 µmol/min/mg (from day 90 to day 225 post partum) [Messer 1991]
Source tissue in Notamacropus eugenii: mammary gland [Messer 1991]; dramatic changes during lactation [Messer 1991]
pH optimum in Notamacropus eugenii: 6.5 [Messer 1991]
pH range in Notamacropus eugenii: 5-8 (about 75% of maximal activity at pH 5 and about half-maximal activity at pH 8.0) [Messer 1991]
Temperature optimum in Notamacropus eugenii: 37 °C [Messer 1991]
Thermal stability in Notamacropus eugenii: 36 °C (t1/2: 20 min) [Messer 1991]; 39 °C (30 min, complete inactivation, in the presence of Mn2+ 11% loss of activity within 60 min) [Messer 1991]
Stability in Notamacropus eugenii: Mn2+ enhances thermal stability [Messer 1991]

Enzyme: EC 2.4.1.179: lactosylceramide beta-1,3-galactosyltransferase.
Class: Transferases > Glycosyltransferases > Hexosyltransferases
Synonyms: galactosyltransferase, uridine diphosphogalactose-lactosylceramide beta1-3-, GalT2, UDP-Gal:GA2/GM2/GD2 beta-1,3-galactosyltransferase, UDP-galactose:lactose beta1,3-galactosyltransferase, uridine diphosphogalactose-lactosylceramide beta1-3-galactosyltransferase
MetaCyc pathways: lacto-series glycosphingolipids biosynthesis
Protein in Homo sapiens: studied in [Bailly 1986, Bailly 1988, Holmes 1989a, Holmes 1989b, Sherwood 1992, Quintero 2008]
Names used in Homo sapiens: GalT2 [Quintero 2008]; UDP-Gal:GA2/GM2/GD2 beta-1,3-galactosyltransferase [Quintero 2008]
Protein in Notamacropus eugenii: female tammar wallaby [Messer 1991]
Names used in Notamacropus eugenii: UDP-galactose:lactose beta1,3-galactosyltransferase [Messer 1991]
Protein in no activity in Mus musculus: lactating mammary gland [Messer 1991]

References:
[Bailly 1986] Bailly, P.; Piller, F.; Cartron, J.P.; Leroy, Y.; Fournet, B. Identification of UDP-galactose:lactose (lactosylceramide) alpha-4 and beta-3 galactosyltransferases in human kidney (1986), Biochem. Biophys. Res. Commun., 141, 84-91.
[Bailly 1988] Bailly, P.; Piller, F.; Cartron, J.P. Characterization and specific assay for a galactoside beta-3-galactosyltransferase of human kidney (1988), Eur. J. Biochem., 173, 417-422.
[Messer 1991] Messer, M.; Nicholas, K.R. Biosynthesis of marsupial milk oligosaccharides: characterization and developmental changes of two galactosyltransferases in lactating mammary glands of the tammar wallaby, Macropus eugenii (1991), Biochim. Biophys. Acta, 1077, 79-85.
[Holmes 1989a] Holmes, E.H.; Levery, S.B. Preparative in vitro generation of lacto-series type 1 chain glycolipids catalyzed by beta 1-3-galactosyltransferase from human colonic adenocarcinoma Colo 205 cells (1989), Arch. Biochem. Biophys., 274, 14-25.
[Holmes 1989b] Holmes, E.H. Characterization and membrane organization of beta 1-3- and beta 1-4-galactosyltransferases from human colonic adenocarcinoma cell lines Colo 205 and SW403: basis for preferential synthesis of type 1 chain lacto-series carbohydrate structures (1989), Arch. Biochem. Biophys., 270, 630-646.
[Sherwood 1992] Sherwood, A.L.; Greene, T.G.; Holmes, E.H. Stable expression of a cDNA encoding a human beta1 -> 3galactosyltransferase responsible for lacto-series type 1 core chain synthesis in non-expressing cells: variation in the nature of cell surface antigens expressed (1992), J. Cell. Biochem., 50, 165-177.
[Quintero 2008] Quintero, C.A.; Valdez-Taubas, J.; Ferrari, M.L.; Haedo, S.D.; Maccioni, H.J. Calsenilin and CALP interact with the cytoplasmic tail of UDP-Gal:GA2/GM2/GD2 beta-1,3-galactosyltransferase (2008), Biochem. J., 412, 19-26.